Category: Interferon/Interleukin Receptor (IIR)
Organism: Homo sapiens
Source: TCDB, family

Members (4):
F3, IFNAR1, IL10RA, IL10RB